Reaction: 5-methyl-1H-benzimidazole (MNXM1100548) + nicotinate beta-D-ribonucleotide (MNXM1108016) = H(+) (MNXM1) + nicotinate (MNXM274) + 5-methylbenzimidazole ribotide phosphate (MNXM818821)
Mass and charge balanced.

The same reaction in each source database:
- MetaCyc: beta-nicotinate D-ribonucleotide + 5-methylbenzimidazole => 5-methylbenzimidazole ribotide phosphate + nicotinate + H+
- ModelSEED: Nicotinate ribonucleotide + 5-methyl-1H-benzimidazole = H+ + Niacin + 5-methylbenzimidazole ribotide phosphate

Names: nicotinate-nucleotide--dimethylbenzimidazole phosphoribosyltransferase
EC numbers: 2.4.2.21 (nicotinate-nucleotide--dimethylbenzimidazole phosphoribosyltransferase)
Source identifiers: MetaCyc RXN-19306, ModelSEED rxn46713
MetaNetX MNXR164267
